A KEGG ortholog group

Pathways:
- Quorum sensing (map02024)

The ortholog described above: response regulator aspartate phosphatase E
KEGG ortholog K06363
Symbol: rapE
EC: 3.1.-.-

Genes in model organisms:
- Bacillus subtilis subsp. subtilis 168: rapE
